Text mining of the figure suggests these Homo sapiens genes: TNFRSF13C, TNFRSF1A, IL1R1, MAP3K14, MAP4K4, MAP3K7, NR2C2, TAB1, TAB2, TAB3, CHUK, IKBKG, IKBKB, RELB, CUX1, NFKB2, OAS3, PMEL, SART3, TPX2, SND1, ASCC2, FKBP4, GTF2H4, PMPCB, PSIP1, H3P42, RELA, CD40, ARHGEF7, ASCC1, H3P40, PSMA1, PSMA2, PSMA3, PSMA4, PSMA5, PSMA6, PSMA7, PSMA8, PSMB1, PSMB10, PSMB2, PSMB3, PSMB4, PSMB5, PSMB6, PSMB7, PSMB8, PSMB9, PSMC1, PSMC2, PSMC3, PSMC4, PSMC5, PSMC6, PSMD1, PSMD10, PSMD11, PSMD12, PSMD13, PSMD14, PSMD2, PSMD3, PSMD4, PSMD5, PSMD6, PSMD7, PSMD8, PSMD9, PSME1, PSME2, PSME3, PSMF1, SEM1, USP5

Caption: NF-κB signaling involves at least two different pathways: An alternative pathway with upstream kinase NIK and a dimer of IKK-1. In this pathway, the precursor of p52 acts as an inhibitory subunit. The classical pathway involves a dimer of upstream kinases (TAK1, TAB), which could activate a trimeric signalosome composed of NEMO (docking component), IKK-1, and IKK-2. Activation of signalosome leads to phosphorylation of IκB-α at serine 32 and 36, followed by ubiquitination and subsequent degradation within the proteasome. For further details, see the text.
Paper: Targeting NF-κB Signaling in Cancer Stem Cells: A Narrative Review. Barbara Kaltschmidt, et al. Biomedicines. 2022 Feb;10(2):261. PMC8869483, F2
Pathway figure: Targeting NFKB Signaling in Cancer Stem Cells: A Narrative Review
